Relations of Homo sapiens H3C14 in PhosphoSitePlus, through Pathway Commons

H3C14 has its phosphorylation controlled by AKT1 [PMID 20860994, 23186163, 24522204, 24719451, 25814448].